Pathway: CTP biosynthesis via salvage pathway
Organism: Salmonella dublin (strain CT_02021853)

Class: Pyrimidine metabolism

Sub-pathway: CTP from cytidine
Step 1 of 3: Uridine kinase, gene udk (SeD_A2463), UniProt B5FMU1, EC 2.7.1.48
  uridine + ATP = UMP + ADP + H(+) [RHEA:16825]
  cytidine + ATP = CMP + ADP + H(+) [RHEA:24674]
  Location: Cytoplasm
  Evidence for the pathway: by sequence model
